MNXR121310: reaction in the MetaNetX namespace

Reaction: O-(S-malonamoylpantetheine-4'-phosphoryl)serine residue + 4 H(+) + CoA = an OxyC acyl-carrier protein + malonamoyl-CoA
Mass and charge balanced.
EC numbers: 2.3.1.M29

The same reaction in each source database:
- MetaCyc RXN-17974: malonamoyl-CoA + an OxyC acyl-carrier protein => malonamoyl-[OxyC acyl-carrier protein] + coenzyme A
